(Gal)2 (Xyl)1 (Ser)1
KEGG glycan G07506

Properties:
* Mass: 456.4 (Ser)
* Composition: (Gal)2 (Xyl)1 (Ser)1

Cross-references:
* CCSD
* GlyTouCan: G52008RJ
* JCGGDB: JCGG-STR001682
